CCND3+CDK4
Organism: Homo sapiens
Identifier: complex of P11802_P30281

Regulation collected from pathway and interaction resources:
- Signalling regulators without a cited paper, each inhibits CCND3+CDK4: CDKN1A, CDKN2A, CDKN2B [KEGG-MEDICUS]

Intercellular roles and location: intracellular